Pathway: L-histidine biosynthesis
Organism: Christiangramia forsetii (strain DSM 17595 / CGMCC 1.15422 / KT0803) (Gramella forsetii)

Class: Amino-acid biosynthesis

Sub-pathway: L-histidine from 5-phospho-alpha-D-ribose 1-diphosphate
Step 4 of 9: 1-(5-phosphoribosyl)-5-[(5-phosphoribosylamino)methylideneamino] imidazole-4-carboxamide isomerase, gene hisA (GFO_1759), UniProt A0M284, EC 5.3.1.16
  1-(5-phospho-beta-D-ribosyl)-5-[(5-phospho-beta-D-ribosylamino)methylideneamino]imidazole-4-carboxamide = 5-[(5-phospho-1-deoxy-D-ribulos-1-ylimino)methylamino]-1-(5-phospho-beta-D-ribosyl)imidazole-4-carboxamide [RHEA:15469]
  Location: Cytoplasm
  Evidence for the pathway: by sequence model
Step 5 of 9: Imidazole glycerol phosphate synthase subunit HisF, gene hisF (GFO_1758), UniProt A0M283, EC 4.3.2.10
  5-[(5-phospho-1-deoxy-D-ribulos-1-ylimino)methylamino]-1-(5-phospho-beta-D-ribosyl)imidazole-4-carboxamide + L-glutamine = D-erythro-1-(imidazol-4-yl)glycerol 3-phosphate + 5-amino-1-(5-phospho-beta-D-ribosyl)imidazole-4-carboxamide + L-glutamate + H(+) [RHEA:24793]
  Location: Cytoplasm
  Function: IGPS catalyzes the conversion of PRFAR and glutamine to IGP, AICAR and glutamate. The HisF subunit catalyzes the cyclization activity that produces IGP and AICAR from PRFAR using the ammonia provided by the HisH subunit.
  Evidence for the pathway: by sequence model
Step 7 of 9: Histidinol-phosphate aminotransferase, gene hisC (GFO_1762), UniProt A0M287, EC 2.6.1.9
  L-histidinol phosphate + 2-oxoglutarate = 3-(imidazol-4-yl)-2-oxopropyl phosphate + L-glutamate [RHEA:23744]
  Cofactors: pyridoxal 5'-phosphate
  Evidence for the pathway: by sequence model
